EIF4A3 (eukaryotic translation initiation factor 4A3)
Homo sapiens, PhosphoSitePlus regulatory sites

Protein type: EC 3.6.4.13; Helicase; RNA splicing; RNA-binding; Spliceosome
UniProt: P38919

Modified sites with a known effect (1):
- T163 phosphorylation: GQHVVAGtPGRVFDM | domain DEAD | function: molecular association, regulation; intracellular localization | process: cell cycle regulation; RNA splicing, inhibited; RNA stability, induced; cytoskeletal reorganization; translation, induced | protein binding: NCM (induced) | other binding: RNA (disrupted) | note: inhibits mRNA decay (NMD); T163 phosphorylation triggers/induces exon junction complex( EJC) remodeling | PMID 30784594
